Pathway: ubiquinone biosynthesis
Organism: Burkholderia thailandensis (strain ATCC 700388 / DSM 13276 / CCUG 48851 / CIP 106301 / E264)

Class: Cofactor biosynthesis

Member: 3-demethoxyubiquinol 3-hydroxylase, gene coq7 (BTH_I1108), UniProt Q2SZJ3, EC 1.14.99.60
  a 5-methoxy-2-methyl-3-(all-trans-polyprenyl)benzene-1,4-diol + AH2 + O2 = a 3-demethylubiquinol + A + H2O [RHEA:50908]
  Cofactors: Fe cation
  Location: Cell membrane; Peripheral membrane protein
  Function: Catalyzes the hydroxylation of 2-nonaprenyl-3-methyl-6-methoxy-1,4-benzoquinol during ubiquinone biosynthesis.
  Evidence for the pathway: by sequence model
Member: 4-hydroxybenzoate octaprenyltransferase, gene ubiA (BTH_I1286), UniProt Q2SZ16, EC 2.5.1.39
  all-trans-octaprenyl diphosphate + 4-hydroxybenzoate = 4-hydroxy-3-(all-trans-octaprenyl)benzoate + diphosphate [RHEA:27782]
  Cofactors: Mg(2+)
  Location: Cell inner membrane; Multi-pass membrane protein
  Evidence for the pathway: by sequence model
Member: Probable chorismate pyruvate-lyase, gene ubiC (BTH_I0956), UniProt Q2SZY9, EC 4.1.3.40
  chorismate = 4-hydroxybenzoate + pyruvate [RHEA:16505]
  Location: Cytoplasm
  Function: Removes the pyruvyl group from chorismate, with concomitant aromatization of the ring, to provide 4-hydroxybenzoate (4HB) for the ubiquinone pathway.
  Evidence for the pathway: by sequence model
Member: 3-octaprenyl-4-hydroxybenzoate carboxy-lyase, gene ubiD (BTH_I1526), UniProt Q2SYC8, EC 4.1.1.98
  a 4-hydroxy-3-(all-trans-polyprenyl)benzoate + H(+) = a 2-(all-trans-polyprenyl)phenol + CO2 [RHEA:41680]
  Cofactors: prenylated FMN, Mn(2+)
  Location: Cell membrane; Peripheral membrane protein
  Evidence for the pathway: by sequence model
Member: Ubiquinone/menaquinone biosynthesis C-methyltransferase UbiE, gene ubiE (BTH_I0553), UniProt Q2T139, EC 2.1.1.163, 2.1.1.201
  a 2-demethylmenaquinol + S-adenosyl-L-methionine = a menaquinol + S-adenosyl-L-homocysteine + H(+) [RHEA:42640]
  a 2-methoxy-6-(all-trans-polyprenyl)benzene-1,4-diol + S-adenosyl-L-methionine = a 5-methoxy-2-methyl-3-(all-trans-polyprenyl)benzene-1,4-diol + S-adenosyl-L-homocysteine + H(+) [RHEA:28286]
  Function: Methyltransferase required for the conversion of demethylmenaquinol (DMKH2) to menaquinol (MKH2) and the conversion of 2-polyprenyl-6-methoxy-1,4-benzoquinol (DDMQH2) to 2-polyprenyl-3-methyl-6-methoxy-1,4-benzoquinol (DMQH2).
  Evidence for the pathway: by sequence model
Member: Ubiquinone biosynthesis O-methyltransferase, gene ubiG (BTH_I1630), UniProt Q2SY32, EC 2.1.1.222, 2.1.1.64
  a 3-demethylubiquinol + S-adenosyl-L-methionine = a ubiquinol + S-adenosyl-L-homocysteine + H(+) [RHEA:44380]
  a 3-(all-trans-polyprenyl)benzene-1,2-diol + S-adenosyl-L-methionine = a 2-methoxy-6-(all-trans-polyprenyl)phenol + S-adenosyl-L-homocysteine + H(+) [RHEA:31411]
  Evidence for the pathway: by sequence model
